quercetin 7-O-glucopyranoside
Oryctolagus cuniculus, Comparative Toxicogenomics Database, MeSH C110311

Interactions in context:
- ALOX15 protein results in increased degradation of quercetin 7-O-glucopyranoside (PMID 9448720)
- quercetin 7-O-glucopyranoside inhibits the reaction [ALOX15 protein results in increased abundance of cholesteryl ester hydroperoxide] (PMID 9448720)
- quercetin 7-O-glucopyranoside inhibits the reaction [ALOX15 protein results in increased degradation of alpha-Tocopherol] (PMID 9448720)

Effects on cell and tissue processes:
- quercetin 7-O-glucopyranoside inhibits the reaction [ALOX15 protein results in increased lipoprotein lipid oxidation] (PMID 9448720)
